Organism: Burkholderia orbicola (strain MC0-3)

Member: S-adenosylmethionine:tRNA ribosyltransferase-isomerase, gene queA (Bcenmc03_0691), UniProt B1JVY9, EC 2.4.99.17
  7-aminomethyl-7-carbaguanosine(34) in tRNA + S-adenosyl-L-methionine = epoxyqueuosine(34) in tRNA + adenine + L-methionine + 2 H(+) [RHEA:32155]
  Location: Cytoplasm
  Evidence for the pathway: by sequence model
Member: NADPH-dependent 7-cyano-7-deazaguanine reductase, gene queF (Bcenmc03_2764), UniProt B1JYK1, EC 1.7.1.13
  7-aminomethyl-7-carbaguanine + 2 NADP(+) = 7-cyano-7-carbaguanine + 2 NADPH + 3 H(+) [RHEA:13409]
  Location: Cytoplasm
  Evidence for the pathway: by sequence model

Pathway: tRNA-queuosine biosynthesis (trna modification) in Burkholderia orbicola (strain MC0-3).
